Cycloguanil Drug Metabolism (PW132439)

Organism: Homo sapiens
Category: Metabolic

Description
Cycloguanil is a drug that is not metabolized by the human body as determined by current research and biotransformer analysis. Cycloguanil passes through the liver and is then excreted from the body mainly through the kidney.

Proteins
Solute carrier organic anion transporter family member 1B1 (SLCO1B1, Q9Y6L6)

Compounds and other labels in the diagram
Liver

References
PMID 29126136